USP17L21 (Homo sapiens): relations recorded in Comparative Toxicogenomics Database

USP17L21 is affected by 2-palmitoylglycerol [PMID 37199045]; methylisothiazolinone [PMID 31629900].